Relations of Homo sapiens (2S)-2-methylacyl-CoA in HumanCyc, through Pathway Commons
Pathway Commons derived these pairs by rule from the database's reactions. Any PMIDs belong to those reactions, and may not test the pair.

(2S)-2-methylacyl-CoA is produced from (2R)-2-methylacyl-CoA.
(2S)-2-methylacyl-CoA is used to produce (2R)-2-methylacyl-CoA.